Organism: Staphylococcus aureus (strain MSSA476)

Sub-pathway: (4-hydroxyphenyl)pyruvate from prephenate (NAD(+) route)
Step 1 of 1: Prephenate dehydrogenase, gene tyrA (SAS1305), UniProt Q6G9J4, EC 1.3.1.12
  prephenate + NAD(+) = 3-(4-hydroxyphenyl)pyruvate + CO2 + NADH [RHEA:13869]

Pathway: L-tyrosine biosynthesis (amino-acid biosynthesis) in Staphylococcus aureus (strain MSSA476).
